Organism: Xenopus laevis (African clawed frog)

Sub-pathway: creatine from L-arginine and glycine
Step 1 of 2: Glycine amidinotransferase, mitochondrial, gene gatm, UniProt Q9IAJ6, EC 2.1.4.1
  L-arginine + glycine = guanidinoacetate + L-ornithine [RHEA:13201]
  Location: Mitochondrion inner membrane
  Evidence for the pathway: by similarity
Step 2 of 2: Guanidinoacetate N-methyltransferase A, gene gamt-a, UniProt Q7ZXG7, EC 2.1.1.2
  guanidinoacetate + S-adenosyl-L-methionine = creatine + S-adenosyl-L-homocysteine + H(+) [RHEA:10656]
Step 2 of 2: Guanidinoacetate N-methyltransferase B, gene gamt-b, UniProt Q5HZ68, EC 2.1.1.2
  guanidinoacetate + S-adenosyl-L-methionine = creatine + S-adenosyl-L-homocysteine + H(+) [RHEA:10656]

Pathway: creatine biosynthesis (amine and polyamine biosynthesis) in Xenopus laevis (African clawed frog).
